SYP (synaptophysin)
Signalling relations curated in SPIKE. Organism: Homo sapiens.

Interacts with: SIAH1 (IP) [PMID 11786535, 16713569]; SIAH2 (IP) [PMID 16713569]